Git1-Kcna1 complex
Rattus norvegicus, CORUM

Proteomic analysis of rat brain Kv1.1 channels by affinity purification and nano-LC mass spectrometry showed that the Kv1.1 protein is assembled into complexes with a variety of molecules. GIT1, one of these proteins, was purified with Kv1.1 from CNS plasma membranes and identified by nano-LC mass spectrometry.

Synonyms: Git1-Kv1.1 complex
Functions: plasma membrane; potassium channel complex
Cell line: rat brain
Purification: mass spectrometry studies of complexes
Reference: PMID 16504945

Subunits (2):
- Kcna1 (potassium voltage-gated channel subfamily A member 1): Potassium voltage-gated channel subfamily A member 1
- Git1 (GIT ArfGAP 1): ARF GTPase-activating protein GIT1
